MNXR173656: carbon monoxide dehydrogenase/acetyl-CoA synthase (CODH/ACS)

Reaction: 5,6,7,8-tetrahydromethanopterin + acetyl-CoA + H(+) = 5-methyl-5,6,7,8-tetrahydromethanopterin + carbon monoxide(1+) + CoA
Mass and charge balanced.
Compounds:
- 5,6,7,8-tetrahydromethanopterin (MNXM1103753; chebi:58103), C30H42N6O16P, charge -3, SMILES C[C@@H]1NC2=C(N[C@H]1[C@@H](C)NC1=CC=C(C[C@H](O)[C@H](O)[C@H](O)CO[C@H]3O[C@H](COP(=O)([O-])O[C@@H](CCC(=O)[O-])C(=O)[O-])[C@@H](O)[C@H]3O)C=C1)C(=O)NC(N)=N2
- acetyl-CoA (MNXM1104266; chebi:57288), C23H34N7O17P3S, charge -4, SMILES CC(=O)SCCNC(=O)CCNC(=O)[C@H](O)C(C)(C)COP(=O)([O-])OP(=O)([O-])OC[C@H]1O[C@@H](N2C=NC3=C2N=CN=C3N)[C@H](O)[C@@H]1OP(=O)([O-])[O-]
- H(+) (MNXM1; mnx:PROTON), H, charge 1, SMILES [H+]
- 5-methyl-5,6,7,8-tetrahydromethanopterin (MNXM1103787; chebi:58116), C31H44N6O16P, charge -3, SMILES C[C@@H]1NC2=C(C(=O)NC(N)=N2)N(C)[C@H]1[C@@H](C)NC1=CC=C(C[C@H](O)[C@H](O)[C@H](O)CO[C@H]2O[C@H](COP(=O)([O-])O[C@@H](CCC(=O)[O-])C(=O)[O-])[C@@H](O)[C@H]2O)C=C1
- carbon monoxide(1+) (MNXM726638; chebi:58072), CHO, charge 1, SMILES [H]C#[O+]
- CoA (MNXM727276; chebi:57287), C21H32N7O16P3S, charge -4, SMILES CC(C)(COP(=O)([O-])OP(=O)([O-])OC[C@H]1O[C@@H](N2C=NC3=C2N=CN=C3N)[C@H](O)[C@@H]1OP(=O)([O-])[O-])[C@@H](O)C(=O)NCCC(=O)NCCS
EC numbers: 1.2.7.4 (anaerobic carbon-monoxide dehydrogenase); 1.2.99.2 (Transferred entry: 1.2.7.4); 2.1.1.-; 2.3.1.-; 2.3.1.169 (CO-methylating acetyl-CoA synthase)

The same reaction in each source database:
- ModelSEED rxn15962 (carbon monoxide dehydrogenase/acetyl-CoA synthase (CODH/ACS); R09096; acetyl-CoA decarbonylase / synthase (ACDS)): Acetyl-CoA + H+ + H4MPT = CoA + CO + 5-Methyl-H4MPT
